Reaction: 12-epi-fischerindole U,2-oxoglutarate:oxygen oxidoreductase (13-halogenating)
KEGG reaction R12166

Equation:
12-epi-Fischerindole U + 2-Oxoglutarate + Oxygen + Cl- <=> 12-epi-Fischerindole G + Succinate + CO2 + H2O

Compounds:
- H2O (C00001, H2O)
- Oxygen (C00007, O2)
- CO2 (C00011, CO2)
- 2-Oxoglutarate (C00026, C5H6O5)
- Succinate (C00042, C4H6O4)
- Cl- (C00698, Cl)
- 12-epi-Fischerindole U (C21840, C21H24N2)
- 12-epi-Fischerindole G (C21975, C21H23ClN2)

Substrate-product pairs:
- 12-epi-Fischerindole U / 12-epi-Fischerindole G (RC03522)

Enzymes:
- hapalindole-type alkaloid chlorinase (EC 1.14.20.14)

Cross-references:
- RHEA: 56767
